chromatin remodeling by hswi/snf atp-dependent complexes
Signed pathway graph from BioCarta. Organism: Homo sapiens.

glucocorticoid/glucocorticoid receptor is a complex of NR3C1, glucocorticoid
glucocorticoid/glucocorticoid receptor/glucocorticoid/glucocorticoid receptor is a complex of glucocorticoid/glucocorticoid receptor
glucocorticoid/glucocorticoid receptor/glucocorticoid/glucocorticoid receptor activates or gives rise to (+) glucocorticoid/glucocorticoid receptor/glucocorticoid/glucocorticoid receptor
glucocorticoid/glucocorticoid receptor/glucocorticoid/glucocorticoid receptor/hSWI/SNF is a complex of hSWI/SNF, glucocorticoid/glucocorticoid receptor/glucocorticoid/glucocorticoid receptor
glucocorticoid/glucocorticoid receptor/glucocorticoid/glucocorticoid receptor/hSWI/SNF promotes (+) chromatin remodeling (process)
glucocorticoid/glucocorticoid receptor/glucocorticoid/glucocorticoid receptor/hSWI/SNF/NF1 is a complex of chromatin remodeling, NF1, glucocorticoid/glucocorticoid receptor/glucocorticoid/glucocorticoid receptor/hSWI/SNF
TAFs/TF2A/TBP/TF2F/TF2B/TF2H/TF2E/RNA POL II is a complex of glucocorticoid/glucocorticoid receptor/glucocorticoid/glucocorticoid receptor/hSWI/SNF/NF1

Genes (3): NF1, NR3C1, TBP